egl-40 (WB:WBGene00001205)
GO-CAM causal activity model. Organism: Caenorhabditis elegans.

Annotated activities:
- WBGene00001205 acts causally upstream of or within dauer larval development [mutant phenotype: PMID 6583682]